Molybdopterin biosynthesis in Pyricularia oryzae (strain 70-15 / ATCC MYA-4617 / FGSC 8958) (Rice blast fungus) (Magnaporthe oryzae)

Class: Cofactor biosynthesis

Member: Molybdopterin synthase catalytic subunit, gene cnxH, UniProt Q2KF83, EC 2.8.1.12
  2 [molybdopterin-synthase sulfur-carrier protein]-C-terminal-Gly-aminoethanethioate + cyclic pyranopterin phosphate + H2O = molybdopterin + 2 [molybdopterin-synthase sulfur-carrier protein]-C-terminal Gly-Gly + 2 H(+) [RHEA:26333]
  Location: Cytoplasm
  Evidence for the pathway: by sequence model
Member: Molybdenum cofactor sulfurase, gene hxB, UniProt A4RK48, EC 2.8.1.9
  Mo-molybdopterin + L-cysteine + AH2 = thio-Mo-molybdopterin + L-alanine + A + H2O [RHEA:42636]
  Cofactors: pyridoxal 5'-phosphate
  Evidence for the pathway: by similarity
